Kinetic measurements of one enzymatic reaction
Rattus norvegicus: 6,7-dihydropteridine reductase (EC 1.5.1.34), Qdpr (P11348). Source: Characterization and Nucleotide Binding Properties of a Mutant Dihydropteridine Reductase Containing an Aspartate 37-Isoleucine Replacement (PMID 1639779).
  - forward direction; tissue liver; inhibited by Aminopterin; Kd(Aminopterin) 2.8e-05 M, Kd(Aminopterin) 2e-06 M
  - forward direction; tissue liver; Km(Quinonoid 6,7-dimethyl dihydropteridine) 3e-05 M, kcat/Km(NADH) 1.2e+06 M^-1 s^-1, kcat 42 s^-1, Ki(NADH) 4e-07 M, Km(NADH) 3.6e-05 M
  - forward direction; tissue liver; inhibited by Aminopterin; Kd(Aminopterin) 2.1e-05 M, Kd(Aminopterin) 8e-07 M
  - forward direction; tissue liver; rate law Sequential ordered Bi Bi; recombinant; kcat/Km(NADH) 1.2e+07 M^-1 s^-1, Km(NADH) 1.3e-05 M, Ki(NADH) 2.5e-08 M, kcat 152 s^-1, Km(Quinonoid 6,7-dimethyl dihydropteridine) 2.7e-05 M

Reaction: NADH + H+ + Quinonoid 6,7-dimethyl dihydropteridine <-> NAD+ + 6,7-Dimethyl-tetrahydropteridine (SABIO-RK)